# N-methyltransferase
KEGG ortholog K21327
Symbol: sgcA5
EC: 2.1.1.-

[Reactions catalysed]
* dTDP-4-amino-4,6-dideoxy-5-C-methyl-D-allose <=> dTDP-4-dimethylamino-4,6-dideoxy-5-C-methyl-D-allose (R11465)

[Pathways]
* Polyketide sugar unit biosynthesis (map00523)
* Biosynthesis of secondary metabolites (map01110)

[References]
* Liu W et al. Biosynthesis of the enediyne antitumor antibiotic C-1027. Science 297:1170-3 (2002) doi:10.1126/science.1072110
